# Dethiobiotin synthetase (bioD, PA0504); also called DTB synthetase, DTBS, Dethiobiotin synthase

Organism: Pseudomonas aeruginosa PAO1
Location: Cytoplasm
General function: Involved in magnesium ion binding
Specific function: ATP + 7,8-diaminononanoate + CO(2) = ADP + phosphate + dethiobiotin

## Metabolites
7,8-Diaminononanoate; Adenosine triphosphate; ADP; Carbon dioxide; Dethiobiotin; Hydrogen ion; Inorganic phosphate; Phosphate

## Gene Ontology
Function: adenyl nucleotide binding; adenyl ribonucleotide binding; ATP binding; binding; catalytic activity; cation binding; cyclo-ligase activity; dethiobiotin synthase activity; ion binding; ligase activity; ligase activity, forming carbon-nitrogen bonds; magnesium ion binding; metal ion binding; nucleoside binding; purine nucleoside binding
Process: biotin biosynthetic process; biotin metabolic process; metabolic process; small molecule metabolic process; vitamin metabolic process; water-soluble vitamin metabolic process